SPARC
Organism: Homo sapiens

Complexes listed under this subunit:
1. SPARC x2 [PDB; PDB:1bmo, PDB:1nub]